# FYN binding protein
KEGG ortholog K17698
Symbol: FYB, ADAP

Pathways:
- Rap1 signaling pathway (map04015)
- Yersinia infection (map05135)

Diseases:
- Thrombocytopenia (THC) (H00978)

Genes in model organisms:
- Homo sapiens (human): FYB1
- Mus musculus (house mouse): Fyb1
- Rattus norvegicus (rat): Fyb1
- Danio rerio (zebrafish): fyb1b

References:
- da Silva AJ et al. Cloning of a novel T-cell protein FYB that binds FYN and SH2-domain-containing leukocyte protein 76 and modulates interleukin 2 production. Proc Natl Acad Sci U S A 94:7493-8 (1997) PMID:9207119
- Peterson EJ. The TCR ADAPts to integrin-mediated cell adhesion. Immunol Rev 192:113-21 (2003) doi:10.1034/j.1600-065X.2003.00026.x
